Pathway figure: Differential roles of 3-Hydroxyflavone and 7-Hydroxyflavone against nicotine-induced oxidative stress
Paper: Differential roles of 3-Hydroxyflavone and 7-Hydroxyflavone against nicotine-induced oxidative stress in rat renal proximal tubule cells. Bidisha Sengupta, et al. PLoS One. 2017;12(6):e0179777. PMC5480997, Fig 6
Text mining of the figure suggests these Homo sapiens genes: CREB3L4, CREM, CREB1, SARNP, CREB3L2, CREB3L3, ATF2, KEAP1, MAPK3, CREB3L1, CREB3, ATF1, CREB5, MAPK1

Caption: Flavonol 3-hydroxyflavone (3HF) activates the antioxidant MnSOD gene via the PKA/CREB pathway, which is potentially augmented by high affinity binding of 3HF to CREB. In contrast, 7-hydroxyflavone (7HF) upregulates the HO-1 gene via the ERK/Nrf2 axis, which may be facilitated by 7HF binding to the Nrf2-binding domain of Keap1 that releases Nrf2 from Keap1 resulting in activation of Nrf2.
